SUR2, sphingosine hydroxylase (Saccharomyces cerevisiae S288c)
============================================================

Lipid-related gene in the LIPID MAPS Proteome Database (LMP006982). Gene ID 851891. UniProt P38992.

Synonyms: SYR2
EC Number: 1.-.-.-
Function: Required for hydroxylation of C-4 in the sphingoid moiety of ceramide. Involved in the response to syringomycin. {ECO:0000269 PubMed:9368039, ECO:0000269 PubMed:9556590}.
Pathway: Membrane lipid metabolism; sphingolipid biosynthesis.
Similarity: Belongs to the sterol desaturase family. {ECO:0000305}.
Subcellular Location: Endoplasmic reticulum membrane {ECO:0000305}; Multi-pass membrane protein {ECO:0000305}.
KEGG pathways: Metabolic pathways; Sphingolipid metabolism
BioCyc pathways: sphingolipid biosynthesis
GO function: iron ion binding (IEA); sphingosine hydroxylase activity (IMP)
GO process: fatty acid biosynthetic process (IEA); sphingolipid biosynthetic process (IEA); sphingolipid metabolic process (IMP)
GO component: endoplasmic reticulum membrane (IDA); integral component of membrane (IEA)
Domains: Fatty_acid_hydroxylase